A lipid-related gene of Arabidopsis thaliana (LIPID MAPS Proteome Database).

EC Number: 2.3.1.225
Catalytic Activity: Palmitoyl-CoA + [protein]-L-cysteine = [protein]-S-palmitoyl-L-cysteine + CoA.
Function: Palmitoyl acyltransferase. {ECO:0000250}.
Similarity: Belongs to the DHHC palmitoyltransferase family. {ECO:0000305}.
Similarity: Contains 1 DHHC-type zinc finger. {ECO:0000255 PROSITE-ProRule:PRU00067}.
Subcellular Location: Cell membrane {ECO:0000305}; Multi-pass membrane protein {ECO:0000305}.
GO function: protein-cysteine S-palmitoyltransferase activity (IEA); zinc ion binding (IEA)
GO component: integral component of membrane (IEA); plasma membrane (IDA)
Domains: Zinc finger, DHHC-type, palmitoyltransferase

Together, these records describe AT3G26935, putative S-acyltransferase (Arabidopsis thaliana).